MNXR111041: R07384

Reaction: CMP + H(+) + O-1-Alk-1-enyl-2-acyl-sn-glycero-3-phosphoethanolamine = CDP-ethanolamine + 1-O-(1Z)-alkenyl-2-acylglycerol
Mass and charge balanced.
Compounds:
- CMP (MNXM1103302; chebi:60377), C9H12N3O8P, charge -2, SMILES NC1=NC(=O)N([C@@H]2O[C@H](COP(=O)([O-])[O-])[C@@H](O)[C@H]2O)C=C1
- H(+) (MNXM1; mnx:PROTON), H, charge 1, SMILES [H+]
- O-1-Alk-1-enyl-2-acyl-sn-glycero-3-phosphoethanolamine (MNXM728258; keggC:C04756), C8H14NO7P*2, charge 0, SMILES [*]/C=C\OCC(COP(=O)(O)OCCN)OC([*])=O
- CDP-ethanolamine (MNXM1103456; chebi:57876), C11H19N4O11P2, charge -1, SMILES NC1=NC(=O)N([C@@H]2O[C@H](COP(=O)([O-])OP(=O)([O-])OCC[NH3+])[C@@H](O)[C@H]2O)C=C1
- 1-O-(1Z)-alkenyl-2-acylglycerol (MNXM730376; chebi:77305), C6H8O4*2, charge 0, SMILES [*]/C=C\OCC(CO)OC([*])=O
EC numbers: 2.7.8.1 (ethanolaminephosphotransferase)

The same reaction in each source database:
- KEGG R07384: O-1-Alk-1-enyl-2-acyl-sn-glycero-3-phosphoethanolamine + CMP <=> 1-Alkenyl-2-acylglycerol + CDP-ethanolamine
- ModelSEED rxn07261 (R07384): CMP + H+ + Plasmenylethanolamine = CDPethanolamine + 1-Alkenyl-2-acylglycerol
- ModelSEED rxn32862 (rxn941_r): CMP + H+ + Plasmenylethanolamine = CDPethanolamine + 1-Alkenyl-2-acylglycerol
